Curated chemical-gene interactions, Comparative Toxicogenomics Database
Organism: Danio rerio

The compound results in decreased activity of protein:
- ache (PMID 22898132)

Compound: methylparaoxon (MeSH C008480)
